Relations of Homo sapiens TUBB1 in Comparative Toxicogenomics Database, through Pathway Commons

TUBB1 is affected by 17beta-estradiol [PMID 20106945, 21632981, 31614463]; 2,3,7,8-tetrachlorodibenzodioxine [PMID 20106945, 21632981]; 2,4-dibromophenyl 2,4,6-tribromophenyl ether [PMID 31675489]; Arsenic [PMID 25304211]; Rosiglitazone [PMID 19556978]; ampicillin [PMID 21632981]; aristolochic acid A [PMID 33212167]; azathioprine [PMID 22623647]; benzo[a]pyrene [PMID 20106945, 21632981, 27901495]; birabresib [PMID 35486664]; bisphenol A [PMID 30903817, 31601247]; cyclosporin A [PMID 20106945, 21632981, 25562108]; decabromodiphenyl ether [PMID 31675489]; folic acid [PMID 21867686]; ivermectin [PMID 32959892]; niclosamide [PMID 36318118]; ochratoxin A [PMID 19287073]; paracetamol [PMID 26690555]; phenethyl isothiocyanate; quercetin [PMID 21632981]; quinolin-8-ol [PMID 21632981]; resorcinol [PMID 22623647]; silicon dioxide [PMID 25895662]; sodium arsenite [PMID 25879800]; sulforaphane.
TUBB1 is affected by triphenyltin analog [PMID 31634547]; urethane [PMID 28818685]; valproic acid [PMID 29154799]; zoledronic acid [PMID 28871336].